Regulon: BceR regulon
Species: Bacillus subtilis 168
Database: DBTBS 4.1
Description: Two component system: YtsA/YtsB (BceR/BceS)
Regulator gene: two-component response regulator controlling resistance to antibiotics affecting the envelope [YtsB]
Positions: relative to the transcription start

Activated targets (2):
Operon bceAB
  - bceA, bacitracin ABC efflux transporter (ATP-binding protein): site AACATGTCATAAGCGTGTGACGAAAATGTCACATGCTTTTCTTTTT at -95:+-50, Mascher T, et al. (2003): DP,HB; Ohki R, et al. (2003): FT,DP; Bernard R, et al. (2003): RT-PCR
  - bceB, ABC transporter (permease)
